MNXR207098: reaction in the MetaNetX namespace

Reaction: nitric oxide + L-citrulline + 2 NADP(+) + 2 H2O = 2 O2 + 2 NADPH + L-arginine
Not balanced or not checked.

The same reaction in each source database:
- VMH r0145: 2 O2 + 2 Nicotinamide adenine dinucleotide phosphate - reduced + L-arginine => 2 Water + 2 Nicotinamide adenine dinucleotide phosphate + L-citrulline + Nitric oxide
